Reaction: 3-hydroxy-3-phenylpropionic acid (MNXM1363379) = H(+) (MNXM1) + acetate (MNXM26) + benzaldehyde (MNXM371)
Mass and charge balanced.
Compounds:
- 3-hydroxy-3-phenylpropionic acid (MNXM1363379; chebi:19929), C9H10O3, charge 0, SMILES O=C(O)CC(O)C1=CC=CC=C1
- H(+) (MNXM1; mnx:PROTON), H, charge 1, SMILES [H+]
- acetate (MNXM26; chebi:30089), C2H3O2, charge -1, SMILES CC(=O)[O-]
- benzaldehyde (MNXM371; chebi:17169), C7H6O, charge 0, SMILES O=CC1=CC=CC=C1

The same reaction in each source database:
- MetaCyc: 3-hydroxy-3-phenylpropanoate => benzaldehyde + acetate
- ModelSEED: 3-hydroxy-3-phenyl propionic acid = Acetate + Benzaldehyde

Names: RXN-11270.c

Source identifiers: MetaCyc RXN-11270, ModelSEED rxn21594
MetaNetX MNXR116820
